MetaCyc pathway: tricetin methylation

2 reactions in ModelSEED biochemistry, ordered through shared intermediates.

1. rxn16454 | S-adenosyl-L-methionine:tricetin 3'-O-methyltransferase | S-Adenosyl-L-methionine + Tricetin <=> S-Adenosyl-homocysteine + H+ + 3'-O-Methyltricetin | EC 2.1.1.-, 2.1.1.169, 2.1.1.175
2. rxn16455 | S-adenosyl-L-methionine:3'O-tricetin 5'-O-methyltransferase | S-Adenosyl-L-methionine + 3'-O-Methyltricetin <=> S-Adenosyl-homocysteine + H+ + Tricin | EC 2.1.1.-, 2.1.1.169, 2.1.1.175

Classes: Flavonol Biosynthesis; Flavonoid Biosynthesis; Phenylpropanoid Derivative Biosynthesis; Secondary Metabolite Biosynthesis